OGFOD1: pathway-derived functional interactions
Reactome functional interaction network. Organism: Homo sapiens.

- OGFOD1 acts on [catalysis] RPS23.